Pathway figure: Proposed metabolic pathway of phenanthrene by Mycobacterium aromativorans strain JS19b1T
Paper: Mycobacterium aromativorans JS19b1T Degrades Phenanthrene through C-1,2, C-3,4 and C-9,10 Dioxygenation Pathways. Jong-Su Seo, et al. Int Biodeterior Biodegradation. 2012 May;70:96-103. PMC3319295, F5

Caption: Proposed metabolic pathway of phenanthrene by Mycobacterium aromativorans strain JS19b1T. Thick arrows represent major pathways as determined by the metabolite concentrations.
